A human signalling or metabolic network element (an asterisk marks a variant)

## Definition
FG -- F2a -> Fibrin

## Steps
(1) FG (FGA+FGB+FGG) is converted or moved to Fibrin by F2a (Thrombin).

## Metabolites
- Thrombin (C00752)
- Fibrin (C00290)

## Genes
- FGA; fibrinogen alpha chain (GeneID 2243)
- FGB; fibrinogen beta chain (GeneID 2244)
- FGG; fibrinogen gamma chain (GeneID 2266)

The network described above: Common pathway of coagulation cascade, fibrinogen to fibrin
KEGG network element N01513, Homo sapiens
Type: Reference

## Network maps
- Coagulation cascade (nt06514)

## Pathways
- Complement and coagulation cascades (hsa04610)

## References
- Palta S et al. Overview of the coagulation system. Indian J Anaesth 58:515-23 (2014) doi:10.4103/0019-5049.144643
